Organism: Prochlorococcus marinus (strain MIT 9301)

Member: Bifunctional protein GlmU, gene glmU (P9301_06371), UniProt A3PBY5, EC 2.7.7.23, 2.3.1.157
  alpha-D-glucosamine 1-phosphate + acetyl-CoA = N-acetyl-alpha-D-glucosamine 1-phosphate + CoA + H(+) [RHEA:13725]
  N-acetyl-alpha-D-glucosamine 1-phosphate + UTP + H(+) = UDP-N-acetyl-alpha-D-glucosamine + diphosphate [RHEA:13509]
  Cofactors: Mg(2+)
  Location: Cytoplasm
  Evidence for the pathway: by sequence model

Pathway: LPS lipid A biosynthesis (bacterial outer membrane biogenesis) in Prochlorococcus marinus (strain MIT 9301).
